alpha-D-Gal-(1->3)-alpha-D-Gal-(1->2)-beta-D-Fru (cpd22774) in ModelSEED biochemistry

formula C18H32O16, charge 0, mass 504.0; SMILES OC[C@H]1O[C@H](O[C@@H]2[C@@H](O)[C@@H](O[C@]3(CO)O[C@H](CO)[C@@H](O)[C@@H]3O)O[C@H](CO)[C@H]2O)[C@H](O)[C@@H](O)[C@H]1O; InChIKey AEVXMUQAEMWBMR-ZRQHEJPJSA-N

Synonyms: alpha-D-Gal-(1->3)-alpha-D-Glc-(1->2)-beta-D-Fru; alpha-D-galactopyranosyl-(1->3)-alpha-D-glucopyranosyl-(1->2)-beta-D-fructose; beta-D-fructofuranosyl alpha-D-galactopyranosyl-(1->3)-alpha-D-glucopyranoside; loliose

MetaCyc CPD-10682; ChEBI 50661

Formed in:
- H2O [inside] + ATP [inside] + alpha-D-Gal-(1->3)-alpha-D-Gal-(1->2)-beta-D-Fru [outside] => ADP [inside] + Phosphate [inside] + H+ [inside] + alpha-D-Gal-(1->3)-alpha-D-Gal-(1->2)-beta-D-Fru [inside] (rxn18492, EC 3.6.3.18)
- UDP-galactose + Sucrose <=> UDP + H+ + alpha-D-Gal-(1->3)-alpha-D-Gal-(1->2)-beta-D-Fru (rxn25943, EC 2.4.1.-)
- alpha-D-Gal-(1->3)-alpha-D-Gal-(1->2)-beta-D-Fru [outside] <=> alpha-D-Gal-(1->3)-alpha-D-Gal-(1->2)-beta-D-Fru [inside] (rxn29388)
- H+ [outside] + alpha-D-Gal-(1->3)-alpha-D-Gal-(1->2)-beta-D-Fru [outside] <=> H+ [inside] + alpha-D-Gal-(1->3)-alpha-D-Gal-(1->2)-beta-D-Fru [inside] (rxn29561)
- Sucrose + UDP-D-galactopyranose <=> UDP + H+ + alpha-D-Gal-(1->3)-alpha-D-Gal-(1->2)-beta-D-Fru (rxn48264)